MNXR170347: reaction in the MetaNetX namespace

Reaction: N-terminal N,N-dimethyl-L-seryl-L-prolyl-L-lysyl-[protein] + S-adenosyl-L-methionine = N-terminal N,N,N-trimethyl-L-seryl-L-prolyl-L-lysyl-[protein] + S-adenosyl-L-homocysteine
Not balanced or not checked.
Compounds:
- N-terminal N,N-dimethyl-L-seryl-L-prolyl-L-lysyl-[protein] (MNXM1090797; rheaG:13972)
- S-adenosyl-L-methionine (MNXM1363767; chebi:59789), C15H23N6O5S, charge 1, SMILES C[S+](CC[C@H]([NH3+])C(=O)[O-])C[C@H]1O[C@@H](N2C=NC3=C2N=CN=C3N)[C@H](O)[C@@H]1O
- N-terminal N,N,N-trimethyl-L-seryl-L-prolyl-L-lysyl-[protein] (MNXM1090798; rheaG:13973)
- S-adenosyl-L-homocysteine (MNXM1102167; chebi:57856), C14H20N6O5S, charge 0, SMILES NC1=NC=NC2=C1N=CN2[C@@H]1O[C@H](CSCC[C@H]([NH3+])C(=O)[O-])[C@@H](O)[C@H]1O

The same reaction in each source database:
- Rhea 54720: N-terminal N,N-dimethyl-L-seryl-L-prolyl-L-lysyl-[protein] + S-adenosyl-L-methionine = N-terminal N,N,N-trimethyl-L-seryl-L-prolyl-L-lysyl-[protein] + S-adenosyl-L-homocysteine + H(+)
